Relations of Homo sapiens DUSP10 in HumanCyc, through Pathway Commons
Pathway Commons derived these pairs by rule from the database's reactions. Any PMIDs belong to those reactions, and may not test the pair.

DUSP10 catalyses a step that precedes the step catalysed by GALNT1 [PMID 7592619, 8690719]; GALNT10; GALNT11; GALNT12; GALNT13; GALNT14; GALNT15; GALNT16; GALNT17; GALNT18; GALNT2; GALNT3; GALNT4; GALNT5; GALNT6; GALNT7; GALNT8; GALNT9; GALNTL6; OGT [PMID 2137449]; SELENOO [PMID 30270044]; TPST1 [PMID 9501187]; TPST2.